Induction of the TPL2 signaling pathway by SFTSV NSs
Immune Modulation and Immune-Mediated Pathogenesis of Emerging Tickborne Banyangviruses. Crystal A. Mendoza, et al. Vaccines (Basel). 2019 Dec;7(4):125. PMC6963857, F4

Induction of the TPL2 signaling pathway by SFTSV NSs. The SFTSV NSs binds ABIN2, an inhibitor of TPL-2 and p105, which frees the complex to induce downstream MEK/ERK signaling and production of regulated genes, such as IL-10.

Possible Homo sapiens genes, matched automatically to the figure's text: TNF, IKBKG, IKBKB, CHUK, NFKBIA, MAP3K8, RELA, SYT1, GORASP1, WNK1, CD40, ARHGEF7, ASCC1, H3P40, CDH13, SCYL1, TNIP2, EPHB2, MAPK1, MAPK3, IL10
